L-Threonine exchange in an organism that the file does not name
Subsystem of OptFlux repository model iAK692, a genome-scale metabolic model of an organism that the file does not name. It holds 2 reactions.

1. L-threonine transport via diffusion (extracellular to periplasm) (THRtex)
   L-threonine [cytosol] ⇌ L-threonine [extra_organism] Closed in the default model.

Boundary reactions, extra_organism, closed by default: L-threonine.